Caption: Synthesis pathway of pyrocalciferol and isopyrocalciferol and their respective photoproducts. Previtamin D (a) can undergo an irreversible ring-closure reaction at temperatures higher than 100 °C resulting in either a 9α, 10α confirmation (pyrocalciferol (b)) or a 9β, 10β confirmation (isopyrocalciferol (c)). Further UV irradiation results in the formation of the bicyclo [2,2,0] exene derivatives photopyrocalciferol (d) and photoisopyrocalciferol (e) in a reaction that can be reversed thermically.
Paper: Safety Assessment of Vitamin D and Its Photo-Isomers in UV-Irradiated Baker’s Yeast. Tobias Schümmer, et al. Foods. 2021 Dec;10(12):3142. PMC8701098, F9
Pathway figure: Safety Assessment of Vitamin D and Its Photo-Isomers in UV-Irradiated Baker’s Yeast
